Gluconeogenesis in Listeria monocytogenes serotype 4b (strain CLIP80459)

Class: Carbohydrate biosynthesis

Member: Fructose-1,6-bisphosphatase class 3, gene fbp (Lm4b_00846), UniProt C1L199, EC 3.1.3.11
  beta-D-fructose 1,6-bisphosphate + H2O = beta-D-fructose 6-phosphate + phosphate [RHEA:11064]
  Cofactors: Mn(2+)
  Evidence for the pathway: by sequence model
